Pathway: gibberellin biosynthesis
Organism: Phaeosphaeria sp. (strain L487)

Class: Plant hormone biosynthesis

Member: Ent-kaur-16-ene synthase, UniProt O13284, EC 4.2.3.19, 5.5.1.13
  ent-copalyl diphosphate = ent-kaur-16-ene + diphosphate [RHEA:22220]
  (2E,6E,10E)-geranylgeranyl diphosphate = ent-copalyl diphosphate [RHEA:14841]
  Cofactors: Mg(2+)
